Pathway figure: Similarities and Distinctions of Cancer and Immune Metabolism in Inflammation and Tumors
Paper: Similarities and Distinctions of Cancer and Immune Metabolism in Inflammation and Tumors. Gabriela Andrejeva, et al. Cell Metab. ;26(1):49-70. PMC5555084, F1
Text mining of the figure suggests these Homo sapiens genes: HK1, GAPDH, LDHA, PDK1

Caption: Glycolysis and the PPP provide biosynthetic intermediates and reducing power for cell growth and proliferation. In immune cells, select branches provide key metabolites for immune function such as reducing power for the synthesis of reactive oxygen species (ROS) and antioxidants in phagocytic cells and for phospholipid synthesis in dendritic cells. In contrast, suppression of PPP by carbohydrate kinase-like protein (CARKL) induces an anti-inflammatory M2 macrophage phenotype. Hexosamine biosynthesis pathway provides substrates for glycosylation of lipids and proteins important for Treg and M2 macrophage lineages. In rapidly proliferating cells such as T cells and M1 macrophages, glycolysis-derived pyruvate is reduced to lactate to regenerate NAD+ and exported out of the cell. DHAP, dihydroxyacetone phosphate; GLUT1, glucose transporter 1; MCT1, monocarboxylate transporter 1; PDH, pyruvate dehydrogenase; PDK1, pyruvate dehydrogenase kinase 1; PEP, phosphoenol pyruvate; PKM2, pyruvate kinase M2; TAG, triacyl glycerol.
